Reaction: NADH + H+ + Nicotine blue <-> NAD+ + Nicotine blue leuco form (SABIO-RK)
Pathways: Microbial metabolism in diverse environments; Nicotinate and Nicotinamide metabolism
KEGG Reaction: R10131
MetaNetX Reaction: MNXR141322
Rhea Reaction: 34023

Arthrobacter nicotinovorans: nicotine blue oxidoreductase (EC 1.1.1.328), nboR (Q93NF6). Source: An NAD(P)H-nicotine blue oxidoreductase is part of the nicotine regulon and may protect Arthrobacter nicotinovorans from oxidative stress during nicotine catabolism (PMID 17293530).
  - NADH + H+ + Nicotine blue => NAD+ + Nicotine blue leuco form; cofactor Riboflavin-5-phosphate
  - Nicotine blue + H+ + NADH => NAD+ + Nicotine blue leuco form; cofactor Riboflavin-5-phosphate; recombinant; pH 7.1; concentration(unknown compound) 0.0006 mg/ml, Km(NADH) 3.5e-05 ± 2.88e-06 M, concentration(Nicotine blue) 0.0001 M